# yhcR to yhcS operon

Organism: Bacillus subtilis 168
Source: SubtiWiki

Genes in order:
1. yhcR (BSU_09190): extracellular non-specific nuclease, DNase
2. yhcS (BSU_09200): sortase
